# Elacestrant (USAN/INN)
KEGG drug D11671

Properties:
  Formula: C30H38N2O2
  Exact mass: 458.2933
  Mol weight: 458.63

Efficacy:
  Antineoplastic, Estrogen receptor antagonist

Targets:
  NR3A1 (ESR1)

Pathways of the targets:
  Estrogen signaling pathway (hsa04915)
  Pathways in cancer (hsa05200)
  Breast cancer (hsa05224)

Metabolism:
  Enzyme: CYP3A4; CYP2A6, CYP2C9

Class:
  Antineoplastic
  DG01585  Estrogen receptor antagonist
  Hormonal agent
  DG01619  Estrogen receptor antagonist/modulator
  Metabolizing enzyme substrate
  DG01638  CYP2A6 substrate
  DG01642  CYP2C9 substrate
  DG01633  CYP3A/CYP3A4 substrate
  DG02913  CYP3A4 substrate

Classification:
  Anatomical Therapeutic Chemical (ATC) classification > L ANTINEOPLASTIC AND IMMUNOMODULATING AGENTS > L02 ENDOCRINE THERAPY > L02B HORMONE ANTAGONISTS AND RELATED AGENTS > L02BA Anti-estrogens > L02BA04 Elacestrant
  Drug groups > Antineoplastic > DG01585  Estrogen receptor antagonist > DG03078  Elacestrant
  Drug groups > Hormonal agent > DG01619  Estrogen receptor antagonist/modulator > DG03078  Elacestrant
  Drug groups > Metabolizing enzyme substrate > DG01638  CYP2A6 substrate > DG03078  Elacestrant
  Drug groups > Metabolizing enzyme substrate > DG01642  CYP2C9 substrate > DG03078  Elacestrant
  Drug groups > Metabolizing enzyme substrate > DG01633  CYP3A/CYP3A4 substrate > DG02913  CYP3A4 substrate > DG03078  Elacestrant
  Target-based classification of drugs > Nuclear receptors > Estrogen like receptors > Estrogen receptor > NR3A1 (ESR1)
  Drug metabolizing enzymes and transporters [br08309.html] > Drug metabolizing enzymes

Comment:
  Treatment of estrogen receptor-positive breast cancer
  ATC code: L02BA04
  Chemical structure group: DG03078
  Product (DG03078): D11672<US>

Cross-references:
  CAS: 722533-56-4
  PubChem: 405226538
  PDB-CCD: I0V[PDBj]
